Organism: Drosophila melanogaster
Source: DroID transcription factor to gene interactions (part 1 of 2)

Targets from modENCODE-24-JAN-11 (3887):
128up, 14-3-3epsilon, 14-3-3zeta, 140up, ABCB7, Abcd3, abs, Acadvl, Acer, Acf, achi, Ack, Acn, ACOX1, Acsl, Act42A, Act57B, Act5C, Actn, Acyp2, Ada2b, Adar, Adck5, ADD1, AdipoR,
Adk2, adp, Adss, Aef1, Afti, ago, AGO1, AGO2, Agpat2, Agpat3, Agpat4, agt, Ahcy, AhcyL1, AIF, Ak2, Akap200, akirin, Akt, AlaRS, AlaRS-m, Alas, Aldh-III, Alg14, Alg2,
Alg7, Alh, alien, ALiX, AlkB, Alp12, alph, alpha-Catr, alpha-Man-Ia, alpha-Man-Ib, alpha-Man-IIb, alpha-Spec, alphaCOP, alphaSnap, alphaTub84B, Alr, alt, Ama, Amph, amrt, Amun, amx, ana, ana1, ana2,
ana3, Ance, anchor, Ank, Ankle2, Ant2, AnxB11, AnxB9, aop, aos, AP-1gamma, AP-1mu, AP-1sigma, AP-2alpha, AP-2sigma, Apc, APC10, Apc2, APC4, aPKC, Apl, app, APP-BP1, Aprt, Aps,
apt, Aptx, ara, Arc42, Archease, Arf1, Arf6, Arfip, Arglu1, Argp, ArgRS, ArgRS-m, ari-1, ari-2, Arl1, Arl2, Arl4, Arl5, Arl6IP1, arm, armi, Arms, Arp1, Arp10, Arp2,
Arp3, Arp53D, Arp8, Arpc2, Arpc3A, Arpc5, Ars2, Arts, Asap, asf1, ash1, AsnRS-m, Asph, AspRS, AspRS-m, asrij, asRNA:CR42254, ast, Asx, Atat, Atet, Atf6, Atg1, Atg13, Atg17,
Atg18a, Atg18b, Atg2, Atg3, Atg4b, Atg5, Atg6, Atg8a, Atg9, ath, atos, Atox1, ATP8A, Atpalpha, ATPCL, ATPsynB, ATPsynbeta, ATPsynC, ATPsynCF6, ATPsynD, ATPsyndelta, ATPsynE, ATPsynF, ATPsynG, ATPsyngamma,
Atu, Atx2, Atxn7, aurA, aus, Aven, awd, Axn, Axud1, B4, B52, babo, Bacc, bai, Baldspot, ball, Bap111, Bap55, Bap60, barc, barr, baz, bbc, bbg, bbx,
BCAS2, bchs, bcn92, bdg, Bdp1, BEAF-32, beat-Ia, beat-IIIc, bel, Bem46, ben, Bet1, Bet3, Bet5, beta'COP, beta-Man, beta3GalTII, beta4GalNAcTB, betaggt-I, betaGlu, Bgb, BI-1, bic, BicD, Bicra,
bif, bigmax, Bin1, bin3, Bka, Blm, Blos1, Blos2, Blos3, blow, blw, bmm, BNIP3, bnl, boca, bocks, BOD1, Boh2, bon, bonsai, bora, BORCS6, BORCS7, botv, bou,
bowl, br, Br140, brat, Brca2, Brd7-9, Bre1, brm, Brms1, brn, Brr2, bru3, Bruce, BRWD3, brwl, bsd, Bsg, bsk, BTBD9, BtbVII, btz, Bub1, Bug22, BuGZ, Bulli,
bun, bur, bves, bwa, bys, c(2)M, c(3)G, c11.1, c12.1, c12.2, C3G, ca, cact, cactin, cad, Cadps, Caf1-105, Caf1-180, Caf1-55, cag, CAH3, cal1, CalpA, CalpB, Calr,
caly, CaMKI, CaMKII, Camp, Cap-D3, Cap-G, Cap-H2, Caper, Capr, caps, capt, car, Cat, caup, cav, cbc, Cbl, CBP, Cbp20, Cbp80, cbt, Ccdc114, Ccdc58, Cchl, CCT2,
CCT3, CCT4, CCT5, CCT6, CD98hc, CDase, Cdc16, Cdc23, Cdc27, Cdc37, Cdc42, Cdc45, Cdc5, Cdc50, Cdc6, Cdc7, Cdep, CdGAPr, cdi, Cdk1, Cdk12, Cdk2, CDK2AP1, Cdk7, Cdk8,
Cdk9, Cen, CenB1A, CenG1A, Cep97, cer, Cerk, cerv, Cf2, cg, CG10011, CG10038, CG10055, CG10068, CG10077, CG10098, CG10137, CG10147, CG10214, CG10283, CG10286, CG10321, CG10324, CG10336, CG10338,
CG10353, CG10366, CG10375, CG10383, CG10431, CG10444, CG10445, CG10462, CG10465, CG10466, CG10467, CG10470, CG10479, CG10492, CG10516, CG10543, CG10555, CG10561, CG10576, CG10581, CG10584, CG10600, CG10602, CG10628, CG10638,
CG10646, CG10669, CG10674, CG10681, CG10731, CG1074, CG10747, CG10803, CG10809, CG10903, CG10904, CG10907, CG10914, CG10916, CG10939, CG10948, CG10949, CG10959, CG10973, CG10979, CG10984, CG1103, CG11030, CG11035, CG11050,
CG11069, CG11076, CG11089, CG11109, CG11127, CG11141, CG11151, CG11168, CG11170, CG11180, CG11247, CG11267, CG11309, CG11357, CG11362, CG11398, CG11403, CG1142, CG11444, CG11456, CG11504, CG11523, CG11537, CG11560, CG11583,
CG11586, CG11590, CG11593, CG11597, CG11601, CG11617, CG11655, CG11658, CG11679, CG11696, CG11699, CG11710, CG11723, CG11756, CG11777, CG11779, CG11788, CG11791, CG11825, CG11839, CG11857, CG11882, CG11885, CG11902, CG11920,
CG11927, CG11970, CG11975, CG11980, CG11986, CG12010, CG12016, CG12024, CG12025, CG12054, CG12091, CG12093, CG12096, CG12099, CG12104, CG12107, CG12112, CG12128, CG12159, CG12182, CG12204, CG12213, CG12236, CG12237, CG12259,
CG1227, CG12301, CG12316, CG12321, CG1233, CG12341, CG12379, CG12384, CG12391, CG12547, CG12576, CG12581, CG12659, CG12698, CG12713, CG12746, CG12818, CG12851, CG12863, CG12868, CG12877, CG12896, CG12909, CG12929, CG12935,
CG12942, CG12948, CG12974, CG12991, CG13001, CG13016, CG13018, CG13029, CG13032, CG1307, CG13085, CG1309, CG13126, CG13151, CG1316, CG13177, CG13185, CG13197, CG13204, CG13220, CG13295, CG13326, CG13339, CG13344, CG13365,
CG13373, CG13377, CG13392, CG13398, CG13430, CG1344, CG13454, CG13484, CG13501, CG13531, CG1354, CG13603, CG13609, CG13623, CG13625, CG13630, CG13671, CG13689, CG13690, CG13692, CG13698, CG13742, CG13751, CG13760, CG13775,
CG13806, CG13807, CG13850, CG13876, CG13887, CG13893, CG13894, CG13901, CG13919, CG13926, CG13955, CG13994, CG14036, CG14043, CG14074, CG14104, CG14135, CG1416, CG14174, CG14270, CG14286, CG14322, CG14339, CG14352, CG1440,
CG14408, CG14411, CG14435, CG14440, CG14441, CG14464, CG14478, CG14488, CG14543, CG14561, CG14610, CG14621, CG1463, CG14630, CG14641, CG14647, CG14650, CG14667, CG14671, CG14683, CG14696, CG14710, CG14722, CG14757, CG14764,
CG14767, CG14795, CG14818, CG1486, CG14864, CG1492, CG14965, CG14966, CG14968, CG14971, CG14995, CG15011, CG15027, CG15084, CG15107, CG15111, CG15117, CG15118, CG15141, CG15160, CG15237, CG1532, CG15356, CG15358, CG15362,
CG15386, CG15387, CG15390, CG15445, CG15484, CG15514, CG15525, CG15535, CG15601, CG15602, CG15628, CG15701, CG15706, CG15715, CG15717, CG15747, CG1575, CG15771, CG15814, CG15877, CG15908, CG15914, CG15922, CG15930, CG1598,
CG1628, CG1662, CG1671, CG16717, CG16721, CG16736, CG1677, CG16787, CG16890, CG16903, CG16935, CG16957, CG16972, CG16974, CG16985, CG17002, CG1703, CG17059, CG17068, CG17078, CG17141, CG17186, CG17187, CG17202, CG17219,
CG17221, CG17233, CG17260, CG17266, CG17271, CG17327, CG17328, CG1737, CG1738, CG17385, CG17486, CG17574, CG17597, CG17598, CG17600, CG17625, CG17646, CG17648, CG17652, CG17660, CG17672, CG17712, CG17721, CG17734, CG17768,
CG17776, CG17816, CG17841, CG1785, CG17883, CG1792, CG17977, CG17982, CG1806, CG18170, CG18178, CG1824, CG18259, CG18273, CG1840, CG18508, CG18542, CG18659, CG18661, CG18731, CG18749, CG18766, CG18809, CG18858, CG1896,
CG1902, CG1910, CG1943, CG1998, CG2004, CG2017, CG2021, CG2059, CG2124, CG2126, CG2147, CG2182, CG2186, CG2201, CG2202, CG2211, CG2217, CG2218, CG2224, CG2225, CG2246, CG2247, CG2310, CG2540, CG2608,
CG2611, CG2617, CG2656, CG2685, CG2694, CG2698, CG2712, CG2747, CG2765, CG2790, CG2818, CG2875, CG2889, CG2906, CG2909, CG2924, CG2926, CG2931, CG2938, CG2972, CG2993, CG30015, CG30016, CG3008, CG30091,
CG30094, CG30100, CG30105, CG30120, CG30122, CG30161, CG30183, CG30184, CG30338, CG30344, CG30349, CG30373, CG3038, CG30389, CG30394, CG30496, CG3061, CG3065, CG3071, CG3085, CG31021, CG3104, CG31064, CG3107, CG31109,
CG31111, CG31121, CG31122, CG31125, CG31131, CG31141, CG31195, CG31211, CG31223, CG31251, CG31253, CG31342, CG31344, CG31360, CG31365, CG31368, CG31381, CG31441, CG31457, CG31460, CG3149, CG31495, CG31510, CG31522, CG31523,
CG31550, CG3156, CG31612, CG31626, CG31635, CG31637, CG31638, CG31643, CG3165, CG31650, CG31678, CG31683, CG31687, CG31715, CG31717, CG31729, CG31743, CG31751, CG31800, CG31855, CG31886, CG31908, CG31922, CG31928, CG31955,
CG31957, CG32022, CG32075, CG32100, CG32147, CG32163, CG32176, CG32202, CG3224, CG3226, CG32262, CG32263, CG32264, CG32267, CG32276, CG32280, CG32313, CG32428, CG32486, CG3253, CG32533, CG32554, CG32576, CG32590, CG32638,
CG32640, CG32641, CG32679, CG32767, CG3281, CG32813, CG32832, CG32856, CG32857, CG32939, CG33017, CG33096, CG33107, CG33108, CG33111, CG33116, CG33144, CG33155, CG33158, CG33169, CG33170, CG33177, CG33203, CG33228, CG33229,
CG33230, CG33257, CG33303, CG33331, CG33332, CG3337, CG33453, CG33474, CG33502, CG33523, CG3358, CG33635, CG33672, CG3368, CG33722, CG33791, CG33792, CG3386, CG33932, CG33981, CG33995, CG34015, CG34021, CG3408, CG34116,
CG34126, CG34132, CG34133, CG34136, CG34140, CG34150, CG34163, CG34179, CG34183, CG3420, CG34203, CG34228, CG34231, CG34242, CG34250, CG34288, CG3430, CG34310, CG34313, CG3434, CG3436, CG3437, CG34376, CG34408, CG3505,
CG3511, CG3548, CG3552, CG3556, CG3558, CG3587, CG3589, CG3594, CG3609, CG3625, CG3631, CG3632, CG3634, CG3638, CG3651, CG3662, CG3702, CG3704, CG3719, CG3726, CG3732, CG3735, CG3744, CG3776, CG3777,
CG3792, CG3847, CG3857, CG3907, CG3909, CG3919, CG4022, CG4025, CG4041, CG4042, CG4045, CG4049, CG4074, CG4080, CG4133, CG4186, CG4198, CG4199, CG42232, CG42238, CG42239, CG42245, CG4230, CG42307, CG42336,
CG42353, CG42360, CG42361, CG42371, CG42372, CG42376, CG42379, CG4238, CG42380, CG42381, CG4239, CG42455, CG42487, CG42488, CG42542, CG42553, CG42554, CG42556, CG42557, CG42558, CG42568, CG42588, CG42637, CG42671, CG42676,
CG42699, CG42724, CG4278, CG42788, CG4287, CG4291, CG4293, CG4294, CG4318, CG4332, CG43367, CG4338, CG43394, CG4360, CG43759, CG43867, CG4424, CG4440, CG4452, CG4455, CG44774, CG44838, CG4497, CG4511, CG45263,
CG4537, CG4565, CG4570, CG4572, CG4592, CG4598, CG4611, CG4612, CG4619, CG4645, CG4646, CG4658, CG4676, CG4686, CG4707, CG4709, CG4743, CG4768, CG4789, CG4806, CG4820, CG4849, CG4854, CG4866, CG4884,
CG4887, CG4911, CG4927, CG4928, CG4942, CG4949, CG4970, CG4972, CG4975, CG4984, CG5003, CG5013, CG5087, CG5098, CG5116, CG5131, CG5149, CG5174, CG5191, CG5196, CG5214, CG5235, CG5245, CG5273, CG5276,
CG5281, CG5292, CG5339, CG5355, CG5377, CG5412, CG5439, CG5445, CG5446, CG5498, CG5500, CG5516, CG5554, CG5569, CG5611, CG5641, CG5674, CG5708, CG5721, CG5727, CG5742, CG5746, CG5757, CG5776, CG5793,
CG5808, CG5815, CG5823, CG5828, CG5846, CG5853, CG5854, CG5861, CG5885, CG5902, CG5916, CG5934, CG5938, CG5946, CG5953, CG5961, CG5966, CG5986, CG6005, CG6015, CG6051, CG6073, CG6094, CG6144, CG6153,
CG6178, CG6180, CG6191, CG6195, CG6230, CG6276, CG6294, CG6299, CG6321, CG6424, CG6425, CG6428, CG6454, CG6511, CG6550, CG6565, CG6567, CG6574, CG6583, CG6592, CG6610, CG6650, CG6664, CG6674, CG6683,
CG6685, CG6686, CG6693, CG6695, CG6700, CG6707, CG6769, CG6788, CG6805, CG6833, CG6847, CG6891, CG6923, CG6927, CG6928, CG6937, CG6951, CG6961, CG6962, CG6966, CG6983, CG6984, CG7011, CG7029, CG7044,
CG7071, CG7083, CG7099, CG7115, CG7130, CG7139, CG7148, CG7156, CG7182, CG7183, CG7215, CG7218, CG7220, CG7222, CG7246, CG7275, CG7289, CG7326, CG7369, CG7382, CG7394, CG7420, CG7430, CG7484, CG7518,
CG7523, CG7544, CG7546, CG7550, CG7564, CG7600, CG7601, CG7611, CG7632, CG7639, CG7655, CG7656, CG7692, CG7728, CG7739, CG7744, CG7747, CG7772, CG7785, CG7789, CG7806, CG7810, CG7841, CG7849, CG7872,
CG7879, CG7903, CG7943, CG7950, CG7970, CG7974, CG7985, CG7987, CG7988, CG8004, CG8031, CG8032, CG8034, CG8036, CG8043, CG8079, CG8089, CG8128, CG8132, CG8142, CG8155, CG8173, CG8176, CG8187, CG8188,
CG8204, CG8206, CG8209, CG8243, CG8272, CG8281, CG8306, CG8312, CG8314, CG8320, CG8323, CG8360, CG8366, CG8372, CG8379, CG8388, CG8389, CG8414, CG8441, CG8520, CG8531, CG8545, CG8547, CG8578, CG8613,
CG8635, CG8671, CG8677, CG8679, CG8726, CG8745, CG8777, CG8788, CG8814, CG8833, CG8839, CG8860, CG8892, CG8924, CG8929, CG8939, CG8944, CG9003, CG9004, CG9008, CG9044, CG9062, CG9067, CG9084, CG9114,
CG9117, CG9132, CG9147, CG9154, CG9166, CG9171, CG9175, CG9205, CG9231, CG9281, CG9286, CG9300, CG9302, CG9328, CG9330, CG9344, CG9399, CG9406, CG9410, CG9436, CG9485, CG9536, CG9577, CG9578, CG9581,
CG9586, CG9588, CG9609, CG9630, CG9636, CG9641, CG9662, CG9663, CG9705, CG9727, CG9747, CG9752, CG9775, CG9784, CG9795, CG9801, CG9849, CG9853, CG9855, CG9902, CG9915, CG9921, CG9932, CG9948, CG9953,
CG9967, CG9992, Charon, chb, Chc, Chchd2, Chchd3, Chd1, Chi, chic, chif, CHMP2B, chn, Chrac-14, Chrac-16, Chro, ci, CIA30, Ciao1, CIAPIN1, cib, cid, cin, Cip4, Ciz1,
Cka, CkIalpha, CkIIalpha-i1, CkIIalpha-i3, CkIIbeta, ckn, Cks85A, cl, Clamp, Clc, ClC-c, CLIP-190, Clp, ClpP, ClpX, clu, cm, Cmpk, cN-IIIB, Cnb, CNBP, cni, cnir, cnn, cno,
Cnot4, Cnx99A, Coa7, Coa8, Cog2, Cog3, Cog4, Cog7, coil, Col4a1, colt, comm, comm2, Con, cona, Cont, conv, Coq4, Coq9, CoRest, coro, corolla, Cortactin, corto, cos,
Cox11, Cox17, COX5A, COX5B, COX6B, COX7A, COX7AL, COX7C, COX8, Cp110, Cp190, Cpes, Cpr, Cpsf100, Cpsf160, Cpsf6, CPT2, cpx, CR15345, CR31054, Crag, crc, CRIF, crm, CRMP,
crok, crol, CROT, crp, crq, Csk, Csl4, CSN3, CSN4, CSN5, CSN8, Csp, csw, CtBP, CTCF, Ctl2, ctp, Ctr1A, CtsB, CtsF, CtsL1, CtsL4, Ctu1, cue, cuff,
Cul1, Cul2, Cul5, cutlet, cv-2, cwo, CycB, CycB3, CycC, CycD, CycE, CycG, CycJ, CycK, CycT, Cyfip, CYLD, Cyp1, Cyp6a22, cype, Cypl, CysRS, Cyt-b5, Cyt-c1, D,
D12, da, Daao1, dac, dah, dally, dao, Dark, daw, Daxx, Dbct, dbe, dbo, Dbp45A, dbr, dco, Dcp-1, DCP2, DCTN1-p150, DCTN2-p50, DCTN5-p25, Dd, Ddx1, Dek, deltaCOP,
Den1, Der-1, Dera, Det, Df31, Dg, Dgkepsilon, dgo, Dgp-1, dgrn, dgt2, dgt4, dgt6, Dh44, Dhc36C, Dhc64C, dhd, Dhdds, Dhod, Dhpr, Dhx15, dia, Diap1, Dic1, didum,
Diedel, dikar, DIP-epsilon, DIP1, DIP2, Dis3, Dis3l2, disp, dj-1beta, Dlc90F, Dlg5, Dlic, Dlip1, Dlip2, dlt, dmt, Dmtn, DnaJ-1, DnaJ-60, DnaJ-H, dnk, dnt, Doa, dod, Dok,
dom, dome, dop, dos, Dp, Dp1, dpa, Dph1, Dph3, Dph4, Dpit47, Dpm1, Dpm2, Dpm3, dpp, DppIII, dpr1, dpr10, dpr19, Drak, Drat, Dredd, Dref, Drice, drk,
drl, drm, Droj2, Dronc, drongo, drosha, drpr, dsh, Dsor1, Dsp1, dtn, Dtwd2, DUBAI, dup, Dus3, dve, dx, Dyb, Dyrk2, Dyrk3, Dysb, E(bx), E(Pc), e(r), E(spl)m3-HLH,
E(spl)mbeta-HLH, E(spl)mgamma-HLH, E(var)3-9, e(y)3, E2f1, E2f2, ear, eas, east, Eato, ebd2, ebi, ec, eca, ecd, eco, EcR, ECSIT, ed, Edc3, Edem1, Edem2, EDTP, eEF1alpha2, eEF1beta,
eEF1delta, eEF1gamma, eEF2, eff, egg, eIF1, eIF1A, eIF2Balpha, eIF2Bbeta, eIF2Bdelta, eIF2Bepsilon, eIF2beta, eIF2Bgamma, eIF2D, eIF3a, eIF3b, eIF3c, eIF3d1, eIF3h, eIF3l, eIF3m, eIF4A, eIF4E1, eIF4G2, eIF4H1,
eIF5, eIF5B, eIF6, Eip63E, Eip75B, elav, elm, EloA, EloB, Elp1, Elp2, Elp4, Elp6, Elys, ema, emb, emc, EMC1, EMC10, EMC4, EMC5, EMC6, EMRE, en, enc,
EndoG, EndoGI, endos, Eno, enok, Enoph, ens, Ent2, Eogt, Epp, Eps-15, epsilonCOP, eRF1, eRF3, ergic53, Ero1L, ERp44, ERp60, ERR, Etfb, Etl1, Evi5, ewg, ex, exd,
Exd2, Exo70, Exo84, exu, ey, fab1, Fadd, faf, Faf2, fal, FAM21, Fancl, Fancm, fand, Fatp1, fax, FBgn0000054, FBgn0000409, FBgn0000556, FBgn0001981, FBgn0002607, FBgn0003328, FBgn0003732, FBgn0003887, FBgn0004009,
FBgn0005630, FBgn0010812, FBgn0011241, FBgn0011571, FBgn0013984, FBgn0014002, FBgn0015324, FBgn0015393, FBgn0016700, FBgn0019947, FBgn0021818, FBgn0022246, FBgn0022772, FBgn0024332, FBgn0025286, FBgn0025806, FBgn0026370, FBgn0027885, FBgn0028336, FBgn0028665, FBgn0029082, FBgn0029128, FBgn0029173, FBgn0030170, FBgn0031781

Transcription factor: phol (pleiohomeotic like)
